Reaction: diphosphate (MNXM11) + AMP (MNXM728294) + (indol-3-yl)acetyl-CoA (MNXM735462) = (indol-3-yl)acetate (MNXM383) + ATP (MNXM3) + CoA (MNXM727276)
Mass and charge balanced.
Compounds:
- diphosphate (MNXM11; chebi:33019), HO7P2, charge -3, SMILES [H]OP(=O)([O-])OP(=O)([O-])[O-]
- AMP (MNXM728294; chebi:456215), C10H12N5O7P, charge -2, SMILES NC1=NC=NC2=C1N=CN2[C@@H]1O[C@H](COP(=O)([O-])[O-])[C@@H](O)[C@H]1O
- (indol-3-yl)acetyl-CoA (MNXM735462; chebi:57271), C31H39N8O17P3S, charge -4, SMILES CC(C)(COP(=O)([O-])OP(=O)([O-])OC[C@H]1O[C@@H](N2C=NC3=C2N=CN=C3N)[C@H](O)[C@@H]1OP(=O)([O-])[O-])[C@@H](O)C(=O)NCCC(=O)NCCSC(=O)CC1=CNC2=C1C=CC=C2
- (indol-3-yl)acetate (MNXM383; chebi:30854), C10H8NO2, charge -1, SMILES O=C([O-])CC1=CNC2=C1C=CC=C2
- ATP (MNXM3; chebi:30616), C10H12N5O13P3, charge -4, SMILES NC1=NC=NC2=C1N=CN2[C@@H]1O[C@H](COP(=O)([O-])OP(=O)([O-])OP(=O)([O-])[O-])[C@@H](O)[C@H]1O
- CoA (MNXM727276; chebi:57287), C21H32N7O16P3S, charge -4, SMILES CC(C)(COP(=O)([O-])OP(=O)([O-])OC[C@H]1O[C@@H](N2C=NC3=C2N=CN=C3N)[C@H](O)[C@@H]1OP(=O)([O-])[O-])[C@@H](O)C(=O)NCCC(=O)NCCS

The same reaction in each source database:
- KEGG: ATP + Indole-3-acetate + CoA <=> AMP + Diphosphate + S-2-(Indol-3-yl)acetyl-CoA
- MetaCyc: ATP + (indol-3-yl)acetate + coenzyme A => AMP + diphosphate + (indol-3 yl)acetyl-CoA
- Rhea: (indol-3-yl)acetate + ATP + CoA = (indol-3-yl)acetyl-CoA + AMP + diphosphate
- ModelSEED: ATP + CoA + Indoleacetate = PPi + AMP + H+ + S-2-(Indol-3-yl)acetyl-CoA

Names: (indol-3-yl)acetate:CoA ligase (AMP-forming); phenylacetate-CoA ligase (indoleacetate); PACCOAL3; indoleacetate--CoA ligase
EC numbers: 6.2.1.75 (indoleacetate--CoA ligase)
Source identifiers: KEGG R12968, MetaCyc RXN-22824, Rhea 69715, ModelSEED rxn10586
MetaNetX MNXR145885
